Enzyme: PR:Q94F62
Species: Arabidopsis thaliana
Database: iPTMnet
Note: the organism is that of the substrates

Substrates (phosphorylation sites) (1):
- BRI1 (Leucine-rich receptor-like protein kinase family protein): S1166 (PRO); S838 (PRO); S858 (PRO); T1180 (PRO); T842 (PRO); PMID 18694562, 11027724, 15894717, 22184234, 22891071, 15935775
